Inositol 1,4,5-trisphosphate receptor type 1  (Inositol 1,4,5-trisphosphate receptor type 1, ITPR1, UniProt Q14643)

Organism: Homo sapiens

Function:
Intracellular channel that mediates calcium release from the endoplasmic reticulum following stimulation by inositol 1,4,5- trisphosphate

Transport:
Calcium: Endoplasmic Reticulum => Cardiomyocyte, Cytosol; transporter in Endoplasmic Reticulum

Regulation:
Inositol 1,4,5-trisphosphate activates (+) Inositol 1,4,5-trisphosphate receptor type 1 
IP3 activates (+) Inositol 1,4,5-trisphosphate receptor type 1